Relations of Homo sapiens MAPK9 in NCI Pathway Interaction Database, through Pathway Commons
The pairs below are inferred automatically from reactions and complexes. Any citations are for those, not for the pair itself.

MAPK9 has its phosphorylation controlled by RALA [PMID 8878481, 9362518, 10318845, 10748139, 11279271, 11389443 and 19 more]; RALB [PMID 8878481, 9362518, 10318845, 10748139, 11279271, 11389443 and 19 more].